ATP-dependent DNA helicase rep (rep, PA5296)

Organism: Pseudomonas aeruginosa PAO1
Location: Cytoplasmic
General function: Replication, recombination and repair
Specific function: Rep helicase is a single-stranded DNA-dependent ATPase involved in DNA replication; it can initiate unwinding at a nick in the DNA. It binds to the single-stranded DNA and acts in a progressive fashion along the DNA in the 3' to 5' direction

Metabolites:
Adenosine triphosphate; ADP; Inorganic phosphate; Water

Gene Ontology:
Component: cell part; cytoplasm; intracellular part
Function: adenyl nucleotide binding; adenyl ribonucleotide binding; ATP binding; ATP-dependent DNA helicase activity; binding; catalytic activity; DNA binding; DNA helicase activity; helicase activity; hydrolase activity; hydrolase activity, acting on acid anhydrides; hydrolase activity, acting on acid anhydrides, in phosphorus-containing anhydrides; nucleic acid binding; nucleoside binding; nucleoside-triphosphatase activity; purine nucleoside binding; pyrophosphatase activity
Process: cellular macromolecule metabolic process; cellular process; DNA conformation change; DNA duplex unwinding; DNA geometric change; DNA metabolic process; DNA repair; DNA unwinding involved in replication; macromolecule metabolic process; metabolic process